Relations of Homo sapiens SLITRK3 in Comparative Toxicogenomics Database, through Pathway Commons
Pathway Commons computed the links between genes from records about chemicals. Many just mean that two genes share a chemical or a treatment in the cited papers.

SLITRK3 has its expression controlled by NOG [PMID 27188386].
SLITRK3 is affected by Aflatoxin B2 alpha [PMID 30157460]; BKM120 [PMID 36139627]; amiodarone [PMID 19774075]; arsenite(3-) [PMID 23974009]; benzo[a]pyrene [PMID 27901495]; calcitriol [PMID 21592394]; crocidolite asbestos [PMID 29523930]; cytarabine [PMID 21198554]; dorsomorphin [PMID 27188386]; ethylparaben [PMID 37690743]; fonofos [PMID 22847954]; iron dichloride [PMID 35984750]; parathion [PMID 22847954]; phenylmercury acetate [PMID 26272509, 27188386]; rotenone [PMID 29955902]; sotorasib [PMID 36139627]; sunitinib [PMID 31533062]; terbufos [PMID 22847954]; testosterone [PMID 21592394]; trametinib [PMID 36139627]; valproic acid [PMID 23179753, 25979313, 26272509, 27188386].